# NAD+-dependent secondary alcohol dehydrogenase Adh1
KEGG ortholog K18382
Symbol: adh1
EC: 1.1.1.-

[Reactions catalysed]
  Propan-2-ol + NAD+ <=> Acetone + NADH + H+ (R10703)

[Pathways]
  Butanoate metabolism (map00650)
  Metabolic pathways (map01100)

[Cross-references]
  COG: COG1064

[References]
  Kotani T et al. Propane monooxygenase and NAD+-dependent secondary alcohol dehydrogenase in propane metabolism by Gordonia sp. strain TY-5. J Bacteriol 185:7120-8 (2003) PMID:14645271
